Pathway figure: Reconstruction of the selected metabolic and structural features of “Ca
Paper: Genome-Based Metabolic Reconstruction of a Novel Uncultivated Freshwater Magnetotactic coccus “Ca. Magnetaquicoccus inordinatus” UR-1, and Proposal of a Candidate Family “Ca. Magnetaquicoccaceae”. Veronika Koziaeva, et al. Front Microbiol. 2019;10:2290. PMC6783814, Figure 7

Caption: Reconstruction of the selected metabolic and structural features of “Ca. Magnetaquicoccus inordinatus” based on genome analysis and TEM micrographs. The following metabolic pathways are emphasized: (1) glycolysis and glyconeogenesis; (2) tricarboxylic acid cycle (TCA); (3) autotrophic CO2 fixation through reverse TCA (rTCA); (4) sulfide oxidation trough reverse Dsr (dissimilatory sulfite reductase) pathway. Sulfite which is formed via Dsr operation is further oxidized to sulfate through the intermediate 5'-adenylyl sulfate (APS) by APS reductase (AprAB) and sulfate adenylyltransferase (Sat). (5) Dissimilatory nitrate reduction is possible through the periplasmic nitrate reductase (NapAB) and putative membrane-bound nitrate reductase complex (NarGHI). Nitrite reduction is further possible by nitrite reductase NirS. Since norBC genes were not found (crossed out), might be not capable of nitric oxide reduction, whereas nitrous oxide can be reduced to nitrogen by nitrous oxide reductase (NosZ). (6) Assimilatory nitrate and nitrite reduction in the cytoplasm through nitrate reductase (NasA) and nitrite reductase NirBD, respectively. (7) Chemotaxis complex is represented by methyl-accepting chemotaxis proteins (MCP) and Che proteins. (8) The species presumably synthesizes multiple flagella due to the presence of high number of flagellin genes. Since two bunches of flagella are common among magnetotactic cocci, similar organization is assumed in “Ca. Magnetaquicoccus inordinatus”.
